Equation: ascopyrone M = ascopyrone P
Left side:
- ascopyrone M: CHEBI:50070; formula C6H8O4, charge 0; SMILES O=C1CO[C@H](CO)C=C1O
Right side:
- ascopyrone P: CHEBI:50071; formula C6H8O4, charge 0; SMILES O=C1C[C@@H](CO)OC=C1O
Reaction SMILES (left to right): O=C1CO[C@H](CO)C=C1O>>O=C1C[C@@H](CO)OC=C1O
Status: approved, chemically balanced.

Enzymes curated in Swiss-Prot (1 proteins, 1 organisms):
- Anthracobia melaloma (Charcoal eyelash) (Peziza melaloma): APTM1 (P0DYK9; physiological direction left-to-right; experimental; PMID:15110094)

Literature: PMID:15110094, PMID:16822618

Enzyme classification: EC 5.3.2.7, ascopyrone tautomerase
Gene Ontology function: GO:0034018 ascopyrone tautomerase activity
Cross-references: MetaCyc 5.3.3.15-RXN; KEGG R09705
Rhea entry RHEA:22568.
